Pathway figure: Metabolic pathways for target 1-propanol and off-target ethanol in P
Paper: Engineering the hyperthermophilic archaeon Pyrococcus furiosus for 1-propanol production. Hailey C. O'Quinn, et al. Appl Environ Microbiol. 2025 May;91(5). PMC12094016, F1
Possible Homo sapiens genes, matched automatically to the figure's text: C6, PAEP, PREP, PTPN22, ATP8A2, WDTC1, DECR1, PDHA1, DHTKD1, ESCO2

Caption: Metabolic pathways for target 1-propanol and off-target ethanol in P. furiosus. (A) 1-propanol pathway with redox chemistry (right) and off-target ethanol pathway (left). Reactions in green are sourced from M. sedula (Msed). Reactions in blue are sourced from Thermanaerobacter X514 (TX514). The metabolic pathway for 1-propanol production includes the following enzymes: E1 (acetyl-CoA/propionyl-CoA carboxylase), E2 (malonyl-CoA/succinyl-CoA reductase), E3 (malonate semialdehyde reductase), E4 (3-hydroxypropionate-CoA ligase), E5 (3-hydroxypropionyl-CoA dehydratase), E6 (acryloyl-CoA reductase), ACSII (acetyl-CoA synthase), AOR (aldehyde ferredoxin oxidoreductase), and AdhA (alcohol dehydrogenase). A branching pathway that leads to ethanol production is also shown, including ACS, AOR, and AdhA. (B) Constructs used in this study to express heterologous enzymes. Constructs are designed for chromosomal insertion into GR3 (top) and GR1 (bottom)
